MNXR142909: Sulfochenodeoxycholate exchange

Reaction: Sulfochenodeoxycholate [side 1] = Sulfochenodeoxycholate [side 2]
Mass and charge balanced. Transport between compartments.

The same reaction in each source database:
- BiGG EX_HC02220_e (Sulfochenodeoxycholate exchange): Sulfochenodeoxycholate [model boundary] = Sulfochenodeoxycholate [extracellular]
- BiGG SK_HC02220_c (Sink for Sulfochenodeoxycholate): Sulfochenodeoxycholate [model boundary] = Sulfochenodeoxycholate [cytosol]
